Kinetic measurements of one enzymatic reaction
Ovis aries: 2-oxoaldehyde dehydrogenase (NADP+) (EC 1.2.1.49). Source: Alpha-keto aldehyde dehydrogenase, an enzyme that catalyzes the enzymic oxidation of methylglyoxal to pyruvate (PMID 4383524).
  - forward direction; tissue liver; rate law Michaelis-Menten; pH 8.5, 30 °C; concentration(unknown compound) 0.1 mg/ml, Vmax 1.317e-06 mol s^-1 g^-1, Km(Glyoxal) 0.00222 M, concentration(Glyoxal) 0.0008 to 0.004 M, concentration(NADP+) 0.00052 M

Reaction: H2O + NADP+ + Glyoxal <-> H+ + NADPH + Glyoxylate (SABIO-RK)